Pathway: LPS O-antigen biosynthesis
Organism: Yersinia pseudotuberculosis

Class: Bacterial outer membrane biogenesis

Member: CDP-abequose synthase, gene rfbJ, UniProt Q05342, EC 1.1.1.341
  CDP-alpha-D-abequose + NADP(+) = CDP-4-dehydro-3,6-dideoxy-alpha-D-glucose + NADPH + H(+) [RHEA:34563] PMID:8444803
  Function: The CDP-abequose synthase is involved in lipopolysaccharides (LPS) synthesis containing abequose which are important antigens of the cell surface responsible for the serological O specificity. Derivatives of the 3,6-dideoxyhexose group have a particular highly immunogenic character.
Member: Putative O-antigen export protein, gene rfbX, UniProt Q05347
  Location: Cell inner membrane; Multi-pass membrane protein
  Function: May be involved in the translocation process of the nascent O-polysaccharide molecules and/or its ligation to lipid A core units.
